Source: MetaCyc pathway diagram

Processes:
1. D-nopaline + A + H2O => A(H2) + arg + 2-oxoglutarate
   catalysed by: nopaline oxidase (NoxB, NoxA)

The pathway described above is: nopaline degradation

Identifier: NOPALINEDEG-PWY
